Pathway figure: The pathway of glutamate involvement in the TCA cycle
Paper: Microbial Metabolic Genes Crucial for S. aureus Biofilms: An Insight From Re-analysis of Publicly Available Microarray Datasets. Rania Nassar, et al. Front Microbiol. 2020;11:607002. PMC7876462, F4

Caption: Schematic of the pathway of glutamate involvement in the TCA cycle. The schematic shows how the product of rocD converts ornithine to glutamate 5-semialdehyde, and how the latter is involved in glutamate synthesis. Created with Biorender.com.
